Pathway figure: Reactive Oxygen Species as a Link between Antioxidant Pathways and Autophagy
Paper: Reactive Oxygen Species as a Link between Antioxidant Pathways and Autophagy. Dan Li, et al. Oxid Med Cell Longev. 2021;2021:5583215. PMC8324391, F1
Possible Homo sapiens genes, matched automatically to the figure's text: CUL3, KEAP1, TFEB, ULK2, ATG7, FOXO1, SIRT1, ATG14
Possible Mus musculus genes, matched automatically to the figure's text: Cul3, Keap1, Tfeb, Ulk2, Atg7, ac, Foxo1, Sirt1, 106821731, Foxo3, H1, Atg14

Caption: Schematic representation of redox-sensitive transcription factor-related antioxidant pathways. (a) Nrf2 pathway: when cells are exposed to ROS, Nrf2 dissociates from Keap1 and transfers into the nucleus, binding to ARE and regulating transcriptions of various antioxidant and lysosomal and autophagic genes []. Nrf2 activators, i.e., sulforaphane, show their protective effect against oxidative stress based on the Nrf2 signaling cascade []. (b) FoxO pathway: once activated by ROS, FoxO (mainly FoxO1 and FoxO3) transfers to the nucleus to initiate transcriptional activity []. Under oxidative stress, FoxO1 forms a complex with SIRT1 and deacetylates, resulting in preferential activation of autophagic and lysosomal genes []. Meanwhile, AKT, regulated by SIRT1, can phosphorylate FoxO3 proteins, thereby promoting the transcriptional activity of antioxidant-related genes. Resveratrol, gossypol acetic acid, etc., as FoxO activators, are reported to prevent chronic diseases by preventing oxidative stress and upregulate level of autophagy [, ].
